Organism: Homo sapiens
Source: miRTarBase
Content: experimentally tested microRNA to target interactions; genes are those of the organism named

Weak evidence from CLASH, PMID 23622248 (15):
BCOR NUCLEOLIN NPM1 CCT7 WASHC2C H4C5 SPIN1 TNPO2 HIVEP2 URI1 C1orf174 CALM2 GTF3C1 CASP8AP2 PTMA

Weak evidence from HITS-CLIP, PMID 23313552 (1):
- B4GALT1 (beta-1,4-galactosyltransferase 1)

Weak evidence from HITS-CLIP, PMID 23824327 (3):
SCAMP1, TUBD1, ZFP91

Weak evidence from PAR-CLIP, PMID 20371350 (1):
- SLC7A2 (solute carrier family 7 member 2)

Weak evidence from PAR-CLIP, PMID 21572407 (1):
- YWHAH (tyrosine 3-monooxygenase/tryptophan 5-monooxygenase activation protein eta)

Weak evidence from PAR-CLIP, PMID 23446348 (2):
DTX4, SLC7A5

Weak evidence from PAR-CLIP, PMID 23592263 (1):
- BTBD3 (BTB domain containing 3)

Weak evidence from PAR-CLIP, PMID 27292025 (1):
LPAR2

microRNA: hsa-miR-598-3p
